Organism: Homo sapiens
Source: CellChatDB complex, pathway

Members (6):
- CADM1, CADM3, CADM4, CRTAM, EPB41L1, NECTIN3

Category: CADM